Organism: Prochlorococcus marinus (strain SARG / CCMP1375 / SS120)

Sub-pathway: S-adenosylmethioninamine from S-adenosyl-L-methionine
Step 1 of 1: S-adenosylmethionine decarboxylase proenzyme, gene speH (Pro_1727), UniProt Q7V9U7, EC 4.1.1.50
  S-adenosyl-L-methionine + H(+) = S-adenosyl 3-(methylsulfanyl)propylamine + CO2 [RHEA:15981]
  Cofactors: pyruvate
  Function: Catalyzes the decarboxylation of S-adenosylmethionine to S-adenosylmethioninamine (dcAdoMet), the propylamine donor required for the synthesis of the polyamines spermine and spermidine from the diamine putrescine.
  Evidence for the pathway: by sequence model

Pathway: S-adenosylmethioninamine biosynthesis (amine and polyamine biosynthesis) in Prochlorococcus marinus (strain SARG / CCMP1375 / SS120).
